Curated chemical-gene interactions, Comparative Toxicogenomics Database
Organism: Peromyscus californicus

The compound affects the expression of mRNA:
- BDNF (PMID 28406523)

The compound results in increased expression of mRNA:
- DNMT1 (PMID 28406523)

Compound: Estradiol (MeSH D004958)
